EC 4.2.3.108: 1,8-cineole synthase (BRENDA)
Reaction: geranyl diphosphate + H2O = 1,8-cineole + diphosphate
Class: Lyases > Carbon-oxygen lyases > Acting on phosphates
Synonyms: 1,8-cineole cyclase; geranyl pyrophoshate:1,8-cineole cyclase, 1,8-cineole synthetase, CIN, CinS, leucoplast 1,8-cineole synthase, plastid terpineol synthase, SabS1, SCLAV_p0982, SSCG_00536, SSS
MetaCyc pathways: monoterpene biosynthesis
KEGG pathways: Biosynthesis of secondary metabolites; Monoterpenoid biosynthesis

Wise, M.L.; Savage, T.J.; Katahira, E.; Croteau, R. Monoterpene synthases from common sage (Salvia officinalis). cDNA isolation, characterization, and functional expression of (+)-sabinene synthase, 1,8-cineole synthase, and (+)-bornyl diphosphate synthase (1998), J. Biol. Chem., 273, 14891-14899.
Organisms: Salvia officinalis
Protein: O81191
Substrates and products: geranyl diphosphate + H2O -> 1,8-cineole + diphosphate (product: 79% 1,8-cineole plus 20% of a mixture of (+)- and (-)-alpha-pinene, (+)- and (-)-beta-pinene, myrcene and (+)-sabinene)
KM: 0.007 mM for geranyl diphosphate (pH 7.1, 31°C)
Localisation: chloroplast
Subunits: monomer (x * 69400, calculated)
Molecular weight: 69400 Da (x * 69400, calculated); 72000 Da (gel filtration)
pI: 5.8 (calculated)
Cloning: expression in Escherichia coli

Schmiderer, C.; Grausgruber-Groeger, S.; Grassi, P.; Steinborn, R.; Novak, J. Influence of gibberellin and daminozide on the expression of terpene synthases and on monoterpenes in common sage (Salvia officinalis) (2010), J. Plant Physiol., 167, 779-786.
Organisms: Salvia officinalis
Protein: O81193
Substrates and products: geranyl diphosphate -> 1,8-cineole + diphosphate
Expression: down-regulated (daminozide significantly decreases gene expression of the monoterpene synthases sabinene synthase, borneol synthase, and 1,8-cineole synthase); up-regulated (the foliar application of gibberellic acid increases gene expression of the monoterpene synthases sabinene synthase, borneol synthase, and 1,8-cineole synthase. The amounts of two of the endproducts,1,8-cineole and camphor, are directly correlated with the levels of gene expression of the respective monoterpene synthases)
Source tissue: leaf (sabinene synthase transcripts show the highest monoterpene synthase transcript expression, about an order of magnitude higher than cineole synthase and borneol synthase)
Names used: SSS

Croteau, R.; Alonso, W.R.; Koepp, A.E.; Johnson, M.A. Biosynthesis of monoterpenes: partial purification, characterization, and mechanism of action of 1,8-cineole synthase (1994), Arch. Biochem. Biophys., 309, 184-192.
Organisms: Salvia officinalis
Protein: O81191
Reaction and mechanism: geranyl diphosphate + H2O = 1,8-cineole + diphosphate (substrate in left-hynded screw-sense orientation isomerizes to (3R)-linalyl diphosphate which in anti,endo-conformation cyclizes to the (4R)-alpha-terpinyl intermediate and thence to cineole following the addition of water)
Substrates and products: (3R)-linalyl diphosphate + H2O -> ? + diphosphate; (3S)-linalyl diphosphate + H2O -> ? + diphosphate; geranyl diphosphate + H2O -> 1,8-cineole + diphosphate (product: water is the sole source of the ether oxygen atom of 1,8-cineole); neryl diphosphate + H2O -> ? + diphosphate
Metals and ions: Mg2+ (or Mn2+, absolutely required. Km value 5 mM); Mn2+ (or Mg2+, absolutely required. Km value 0.3 mM)
Inhibitors (-): 2-Fluorogeranyl diphosphate (competitive); 2-fluorolinalyl diphosphate (competitive); 4-hydroxymercuribenzoate (inhibition is reversed by presence of cysteine); benzyl bromide; diethyl dicarbonate (inhibition is reversed by presence of hydroxylamine)
Ki: 0.0032 mM for 2-Fluorogeranyl diphosphate (pH 6.3, 30°C); 0.0048 mM for 2-fluorolinalyl diphosphate (pH 6.3, 30°C); 0.005 mM for 4-hydroxymercuribenzoate (pH 6.3, 30°C); 0.3 mM for diethyl dicarbonate (pH 6.3, 30°C); 0.85 mM for benzyl bromide (pH 6.3, 30°C)
KM: 0.0011 mM for geranyl diphosphate (pH 6.3, 30°C); 0.002 mM for (3R)-linalyl diphosphate (pH 6.3, 30°C); 0.0042 mM for (3S)-linalyl diphosphate (pH 6.3, 30°C); 0.0045 mM for neryl diphosphate (pH 6.3, 30°C)
Source tissue: secretory cell; trichome (glandular trichome)
Molecular weight: 60000 Da (gel filtration)
pH optimum: 6.3
pI: 4.6 (isoelectric focusing)
Organic solvents: Glycerol (10%, improves stability during the assay)
Purification: partial

Peters, R.J.; Croteau, R.B. Alternative termination chemistries utilized by monoterpene cyclases: chimeric analysis of bornyl diphosphate, 1,8-cineole, and sabinene synthases (2003), Arch. Biochem. Biophys., 417, 203-211.
Organisms: Salvia officinalis
Protein: O81191
Variants: exchange of sequences corresponding by homology to the C-terminal domain including the domain spanning alpha-helix, between sabinene synthase and both bornyl diphosphate synthase and cineole synthase. Exchange of residues 304-377 from cineole synthase into sabinene synthase is sufficient to impart the alternative termination chemistry involving water capture to alpha-terpineol and cyclization to 1,8-cineole
Cloning: expression in Escherichia coli

Wise, M.L.; Urbansky, M.; Helms, G.L.; Coates, R.M.; Croteau, R. Syn stereochemistry of cyclic ether formation in 1,8-cineole biosynthesis catalyzed by recombinant synthase from Salvia officinalis (2002), J. Am. Chem. Soc., 124, 8546-8547.
Organisms: Salvia officinalis
Protein: O81191
Reaction and mechanism: geranyl diphosphate + H2O = 1,8-cineole + diphosphate (syn-stereochemistry for both C-O-bond-forming steps. Reaction starts with allylic rearrangement of geranyl diphosphate to (R)-linalyl diphosphate, followed by SN' cyclization to alpha-terpineol and proton-induced cyclization of the C=C-double bond and the tertiary hydroxyl groups)

Grausgruber-Groeger, S.; Schmiderer, C.; Steinborn, R.; Novak, J. Seasonal influence on gene expression of monoterpene synthases in Salvia officinalis (Lamiaceae) (2012), J. Plant Physiol., 169, 353-359.
Organisms: Salvia officinalis
Substrates and products: geranyl diphosphate -> 1,8-cineole + diphosphate
Expression: expression of 1,8-cineole synthase and accumulation of its end product 1,8-cineole remain constant during the growth period until August and then decrease slightly
Source tissue: epidermis (epidermal gland of leaf); leaf (gene expression of monoterpene synthases and actual monoterpene formation is highest in young leaf)

Faehnrich, A.; Krause, K.; Piechulla, B. Product variability of the cineole cassette monoterpene synthases of related Nicotiana species (2011), Mol. Plant, 4, 965-984.
Organisms: Nicotiana alata, Nicotiana langsdorffii
Protein: TER (H6WZF2) [Nicotiana alata]; TER (H2ELN1) [Nicotiana langsdorffii]
Substrates and products: geranyl diphosphate + H2O -> 1,8-cineole + diphosphate (product: products are sabinene, beta-myrcene, limonene, 1,8-cineole, and 36% alpha-terpineol) [Nicotiana langsdorffii]; geranyl diphosphate + H2O -> 1,8-cineole + diphosphate (product: products are sabinene, beta-myrcene, limonene, 1,8-cineole, and 41% alpha-terpineol) [Nicotiana alata]
Activators (+): enzyme activity reaches its maximum at the second day after anthesis when flowers are fully opened. Enzyme activity is highest at the transition from day to night, diurnal rhythm [Nicotiana alata, Nicotiana langsdorffii]
Source tissue: flower (pistil) [Nicotiana alata, Nicotiana langsdorffii]; petal (adaxial and abaxial epidermis of petals) [Nicotiana alata]; petal (adaxial and abaxial epidermis of petals. 1,8-cineole is the major compound emitted) [Nicotiana langsdorffii]
Cloning: expression in Escherichia coli [Nicotiana langsdorffii]
Names used: plastid terpineol synthase [Nicotiana langsdorffii]

Keszei, A.; Brubaker, C.L.; Carter, R.; Koellner, T.; Degenhardt, J.; Foley, W.J. Functional and evolutionary relationships between terpene synthases from Australian Myrtaceae (2010), Phytochemistry, 71, 844-852.
Organisms: Eucalyptus sideroxylon
Substrates and products: geranyl diphosphate + H2O -> 1,8-cineole + diphosphate; no substrate: farnesyl diphosphate
Localisation: chloroplast
Post-translational modification: proteolytic modification (sequence contains a putative chloroplast targeting peptide)

Kampranis, S.C.; Ioannidis, D.; Purvis, A.; Mahrez, W.; Ninga, E.; Katerelos, N.A.; Anssour, S.; Dunwell, J.M.; Degenhardt, J.; Makris, A.M.; Goodenough, P.W.; Johnson, C.B. Rational conversion of substrate and product specificity in a Salvia monoterpene synthase: structural insights into the evolution of terpene synthase function (2007), Plant Cell, 19, 1994-2005.
Organisms: Salvia fruticosa
Protein: CinS1 (A6XH05)
Substrates and products: geranyl diphosphate + H2O -> 1,8-cineole + diphosphate (product: 72.4% 1,8-cineole, 7.1% alpha-terpineol, 9.1% beta-pinene, 4.6% alpha-pinene, 3.6% sabinene, 2.2% myrcene, and <1% limonene)
KM: 0.0119 mM for geranyl diphosphate (mutant N338A, pH 7.0, 22°C); 0.0129 mM for geranyl diphosphate (mutant N338I/A339T/G447S/I449P/P450T, pH 7.0, 22°C); 0.0144 mM for geranyl diphosphate (mutant N338S, pH 7.0, 22°C); 0.0265 mM for geranyl diphosphate (mutant N338L, pH 7.0, 22°C); 0.055 mM for geranyl diphosphate (mutant N338V, pH 7.0, 22°C); 0.0566 mM for geranyl diphosphate (mutant N338I, pH 7.0, 22°C); 0.0654 mM for geranyl diphosphate (wild-type, pH 7.0, 22°C); 0.0955 mM for geranyl diphosphate (mutant N338I/A339T/G447S, pH 7.0, 22°C); 0.136 mM for geranyl diphosphate (mutant N338I/A339T, pH 7.0, 22°C); 0.201 mM for geranyl diphosphate (mutant N338C, pH 7.0, 22°C)
kcat: 0.0043 s-1 for geranyl diphosphate (mutant N338I/A339T/G447S, pH 7.0, 22°C); 0.0043 s-1 for geranyl diphosphate (mutant N338I/A339T/G447S/I449P/P450T, pH 7.0, 22°C); 0.009 s-1 for geranyl diphosphate (mutant N338L, pH 7.0, 22°C); 0.012 s-1 for geranyl diphosphate (mutant N338V, pH 7.0, 22°C); 0.022 s-1 for geranyl diphosphate (mutant N338S, pH 7.0, 22°C); 0.024 s-1 for geranyl diphosphate (mutant N338I/A339T, pH 7.0, 22°C); 0.052 s-1 for geranyl diphosphate (mutant N338C, pH 7.0, 22°C); 0.053 s-1 for geranyl diphosphate (wild-type, pH 7.0, 22°C); 0.069 s-1 for geranyl diphosphate (mutant N338A, pH 7.0, 22°C); 0.096 s-1 for geranyl diphosphate (mutant N338I, pH 7.0, 22°C)
kcat/KM: 0.045 mM-1 s-1 for geranyl diphosphate (mutant N338I/A339T/G447S, pH 7.0, 22°C); 0.177 mM-1 s-1 for geranyl diphosphate (mutant N338I/A339T, pH 7.0, 22°C); 0.22 mM-1 s-1 for geranyl diphosphate (mutant N338V, pH 7.0, 22°C); 0.26 mM-1 s-1 for geranyl diphosphate (mutant N338C, pH 7.0, 22°C); 0.33 mM-1 s-1 for geranyl diphosphate (mutant N338I/A339T/G447S/I449P/P450T, pH 7.0, 22°C); 0.34 mM-1 s-1 for geranyl diphosphate (mutant N338L, pH 7.0, 22°C); 0.81 mM-1 s-1 for geranyl diphosphate (wild-type, pH 7.0, 22°C); 1.53 mM-1 s-1 for geranyl diphosphate (mutant N338S, pH 7.0, 22°C); 1.69 mM-1 s-1 for geranyl diphosphate (mutant N338I, pH 7.0, 22°C); 5.79 mM-1 s-1 for geranyl diphosphate (mutant N338A, pH 7.0, 22°C)
Variants: conversion of CinS1 to a sabinene synthase based on an amino acid comparison of the enzyme with Salvia officinalis SabS1 and Salvia pomifera SabS1; N338A (products are 11.7% alpha-pinene, 33.1% sabinene, 33.2% beta-pinene, 16.9% myrcene, 5.1% limonene); N338C (products are 16.1% alpha-pinene, 41% sabinene, 32.1% beta-pinene, 4.7% myrcene, 6.1% limonene); N338I (products are 6.5% alpha-pinene, 48.3% sabinene, 8.2% myrcene, 37% limonene); N338I/A339T (products are 5.4% alpha-pinene, 62.1% sabinene, 6.4% myrcene, 26.1% limonene); N338I/A339T/G447S (products are 5.7% alpha-pinene, 59.6% sabinene, 5.0% myrcene, 29.7% limonene); N338I/A339T/G447S/I449P/P450T (products are 86.8% sabinene, 5.5% myrcene, 7.7% limonene); N338L (products are 4.7% alpha-pinene, 5.6% sabinene, 13.2% beta-pinene, 27.2% myrcene, 49.3% limonene); N338S (products are 9.8% alpha-pinene, 34.5% sabinene, 34.2% beta-pinene, 6.8% myrcene, 2.6% limonene, 5.6% alpha-cineole, 6.5% alpha-terpineol); N338V (products are 61.2% sabinene, 8.0% myrcene, 30.8% limonene)
Crystal structure: to 1.95 A resolution, space group C2221. alpha-Helical protein comprised of 23 alpha-helices and eight 3/10 helices
Names used: SabS1

Roeder, S.; Hartmann, A.M.; Effmert, U.; Piechulla, B. Regulation of simultaneous synthesis of floral scent terpenoids by the 1,8-cineole synthase of Nicotiana suaveolens (2007), Plant Mol. Biol., 65, 107-124.
Organisms: Nicotiana suaveolens
Protein: CIN (A5Y5L5)
Substrates and products: geranyl diphosphate + H2O -> 1,8-cineole + diphosphate (product: major product is 1,8-cineole plus limonene, sabinene, E-beta-ocimene, b-myrcene, alpha-pinene, and alpha-terpineole)
Metals and ions: Mg2+ (or Mn2+, required. Mg2+ is preferred over Mn2+); Mn2+ (or Mg2+, required. Mn2+ is preferred over Mn2+)
Expression: regulation of gene expression by the circadian clock
Source tissue: petal (only expressed in sigma/style tissue and in petals); stigma (only expressed in sigma/style tissue and in petals); style (only expressed in sigma/style tissue and in petals)
Subunits: x * 64550, calculated
Molecular weight: 64550 Da (x * 64550, calculated)
pH optimum: 8
Temperature optimum: 35 °C
Thermal stability: 4 h, loss of about 20% of activity; 22 °C (2 h, loss of about 20% of activity)
Cloning: expression in Escherichia coli
Names used: CIN

Demissie, Z.A.; Cella, M.A.; Sarker, L.S.; Thompson, T.J.; Rheault, M.R.; Mahmoud, S.S. Cloning, functional characterization and genomic organization of 1,8-cineole synthases from Lavandula (2012), Plant Mol. Biol., 79, 393-411.
Organisms: Lavandula x intermedia
Protein: I3WEV8 (parents Lavandula angustifolia and Lavandula latifolia)
Substrates and products: geranyl diphosphate + H2O -> 1,8-cineole + diphosphate (product: 80% 1,8-cineole plus 7.9% sabinene, 6.6% alpha-phellandrene, 2.3% limonene, and 1.7% alpha-terpineol); neryl diphosphate + H2O -> 1,8-cineole + diphosphate (product: 61% 1,8-cineole plus 18.5% sabinene, 8% alpha-phellandrene, 3.3% limonene, and 5.5% alpha-terpineol)
KM: 0.0057 mM for geranyl diphosphate (pH 7.0, 30°C)
kcat: 0.0088 s-1 for geranyl diphosphate (pH 7.0, 30°C)
Expression: LiCINSmRNAlevels parallel the 1,8-cineole content in mature flowers and in developmental stages
Post-translational modification: proteolytic modification (the N-terminal 52 amino acids are predicted to code for a transit peptide)
Subunits: x * 63000, SDS-PAGE, x * 68500, calculated
Molecular weight: 63000 Da (x * 63000, SDS-PAGE, x * 68500, calculated); 68500 Da (x * 63000, SDS-PAGE, x * 68500, calculated)
Cloning: expression in Escherichia coli
Names used: CinS

Chen, F.; Ro, D.K.; Petri, J.; Gershenzon, J.; Bohlmann, J.; Pichersky, E.; Tholl, D. Characterization of a root-specific Arabidopsis terpene synthase responsible for the formation of the volatile monoterpene 1,8-cineole (2004), Plant Physiol., 135, 1956-1966.
Organisms: Arabidopsis thaliana
Protein: TPS27 (P0DI76), TPS23 (P0DI77) (TPS23 (P0DI77): isoform 2)
Substrates and products: geranyl diphosphate + H2O -> 1,8-cineole + diphosphate (product: 52% 1,8-cineole plus 0.6% (+)-alpha-thujene, 1.9% (2)-(1S)-alpha-pinene, 14.5% (-)-sabinene, 7.8% (2)-(1S)-beta-pinene, 13.3% myrcene, 4.0% (2)-(4S)-limonene, (E)-2.7% beta-ocimene, 0.8% terpinolene, and 2.4% alpha-terpineol); no substrate: farnesyl diphosphate
Metals and ions: Mg2+ (or Mn2+, absolutely required. Fully active at 40 mM); Mn2+ (or Mg2+, absolutely required. Fully active at 1 mM)
KM: 0.0002 mM for geranyl diphosphate (temperature not specified in the publication, pH not specified in the publication)
kcat: 0.001 s-1 for geranyl diphosphate (temperature not specified in the publication, pH not specified in the publication)
Source tissue: epidermis (promoter activity is primarily found in the epidermis, cortex, and stele of mature primary and lateral roots, but not in the root meristem or the elongation zone); root (promoter activity is primarily found in the epidermis, cortex, and stele of mature primary and lateral roots, but not in the root meristem or the elongation zone); stele (promoter activity is primarily found in the epidermis, cortex, and stele of mature primary and lateral roots, but not in the root meristem or the elongation zone)
Subunits: x * 60000, SDS-PAGE
Molecular weight: 60000 Da (x * 60000, SDS-PAGE)
pH optimum: 8
Cloning: expression in Escherichia coli

Nakano, C.; Kim, H.; Ohnishi, Y. Identification of the first bacterial monoterpene cyclase, a 1,8-cineole synthase, that catalyzes the direct conversion of geranyl diphosphate (2011), ChemBioChem, 12, 1988-1991.
Organisms: Streptomyces clavuligerus, Streptomyces clavuligerus DSM 738
Protein: cnsA (B5GMG2) [Streptomyces clavuligerus, Streptomyces clavuligerus DSM 738]
Substrates and products: geranyl diphosphate + H2O -> 1,8-cineole + diphosphate (product: 1,8-cineole is the single major product) [Streptomyces clavuligerus, Streptomyces clavuligerus DSM 738]; no substrate: farnesyl diphosphate [Streptomyces clavuligerus, Streptomyces clavuligerus DSM 738]
KM: 0.00017 mM for geranyl diphosphate (pH 8.0, 30°C) [Streptomyces clavuligerus]
kcat: 0.079 s-1 for geranyl diphosphate (pH 8.0, 30°C) [Streptomyces clavuligerus]
kcat/KM: 460 mM-1 s-1 for geranyl diphosphate (pH 8.0, 30°C) [Streptomyces clavuligerus]
Subunits: x * 40000, SDS-PAGE [Streptomyces clavuligerus]
Molecular weight: 40000 Da (x * 40000, SDS-PAGE) [Streptomyces clavuligerus]
Cloning: expression in Escherichia coli [Streptomyces clavuligerus]
Names used: SCLAV_p0982 [Streptomyces clavuligerus]; SSCG_00536 [Streptomyces clavuligerus]

Faehnrich, A.; Brosemann, A.; Teske, L.; Neumann, M.; Piechulla, B. Synthesis of cineole cassette monoterpenes in Nicotiana section Alatae: gene isolation, expression, functional characterization and phylogenetic analysis (2012), Plant Mol. Biol., 79, 537-553.
Organisms: Nicotiana bonariensis, Nicotiana forgetiana, Nicotiana longiflora
Protein: I7C6Y2 [Nicotiana bonariensis]; I7CTV3 [Nicotiana forgetiana]; CIN (I7D3D7) [Nicotiana longiflora]
Substrates and products: geranyl diphosphate + H2O -> 1,8-cineole + diphosphate (product: products are alpha-pinene, beta-pinene, sabinene, beta-myrcene, limonene, 1,8-cineole and alpha-terpineol. 1,8-Cineole and alpha-terpineol are the major products, enzyme synthesizes 2- to 3fold more cineol than alpha-terpineol) [Nicotiana bonariensis, Nicotiana forgetiana, Nicotiana longiflora]; enzyme is a multi product enzyme synthesizing simultaneously the seven monoterpenes of the cineole cassette [Nicotiana bonariensis, Nicotiana forgetiana, Nicotiana longiflora]
Localisation: chloroplast [Nicotiana bonariensis, Nicotiana forgetiana, Nicotiana longiflora]
Crystal structure: homology-based protein model constructed on the 3-D crystal structure of the limonene synthase from Mentha spicata [Nicotiana bonariensis, Nicotiana forgetiana, Nicotiana longiflora]

Faehnrich, A.; Neumann, M.; Piechulla, B. Characteristic alatoid cineole cassette monoterpene synthase present in Nicotiana noctiflora (2014), Plant Mol. Biol., 85, 135-145.
Organisms: Nicotiana noctiflora
Protein: W8GLB1
Substrates and products: geranyl diphosphate + H2O -> 1,8-cineole + diphosphate (product: products are alpha-pinene, beta-pinene, sabinene, beta-myrcene, limonene, 1,8-cineole and alpha-terpineol. 1,8-cineole is the major compound comprising ca. 50% of the products. alpha-Terpineol contributes approximately 25%); enzyme is a multi product enzyme synthesizing simultaneously the seven monoterpenes of the cineole cassette
Cloning: expression in Escherichia coli
Names used: leucoplast 1,8-cineole synthase

Ruan, J.X.; Li, J.X.; Fang, X.; Wang, L.J.; Hu, W.L.; Chen, X.Y.; Yang, C.Q. Isolation and characterization of three new monoterpene synthases from Artemisia annua (2016), Front. Plant Sci., 7, 638 .
Organisms: Artemisia annua
Protein: A0A068L889
Natural substrates and products: geranyl diphosphate + H2O -> 1,8-cineole + diphosphate
Substrates and products: enzyme AaTPS6 produces multiple products with 1,8-cineole as major product (59.28% of total),in addition to ten other products including sabinene and beta-phellandrene (together 19.04%), alpha-terpineol (7.84%), trans-sabinene hydrate(4.03%), (-)-alpha-pinene (3.00%), cis-beta-terpineol (2.51%), beta-myrcene (2.01%), alpha-thujene (0.69%), as well as two unidentified minor products. No activity with farnesyl diphosphate or geranylgeranyl diphosphate
Metals and ions: Mg2+ (required); Mn2+ (activates); the enzyme depends on the presence of divalent cations, Mg2+ is the preferred metal ion
KM: Michaelis-Menten kinetics; 0.0177 mM for geranyl diphosphate (pH 7.0, 30°C, recombinant enzyme)
kcat: 4.46 s-1 for geranyl diphosphate (pH 7.0, 30°C, recombinant enzyme)
kcat/KM: 252 mM-1 s-1 for geranyl diphosphate (pH 7.0, 30°C, recombinant enzyme)
Function: evolution (enzyme AaTPS6 belongs to the terpene synthases family, TPS-b subfamily); metabolism (in Artemisia annua, three monoterpene synthases AaTPS2, AaTPS5, and AaTPS6, produce beta-myrcene, camphene, and 1,8-cineole as the major products, respectively); physiological function (the monoterpene synthase TPS6 might play a role in plant-environment interactions)
Expression: up-regulated (mechanical wounding induces the expression of all three monoterpene synthase genes, including TPS6, and transcript levels of AaTPS6 are also strongly elevated after treatments with phytohormones, induction by methyl jasmonate (8fold), salicylic acid (4fold), and gibberellin (12fold), suggesting a role of the monoterpene synthase in plant-environment interactions)
Localisation: amyloplast; chloroplast
Source tissue: inflorescence; leaf (high enzyme expression level in young leaves); quantitative RT-PCR expression analysis in plants tissues, AaTPS6 is highly expressed in root and young leaves. All the monoterpene synthase genes show higher expression levels in young leaf than in mature leaf, consistent with the contents of monoterpenes; root (highest enzyme expression level); stem
Variants: the N-terminal signal peptide of AaTPS6 (46 amino acid residues) before RR motif is truncated and recombinantly expressed in Escherichia coli strain BL21(DE3)
pH optimum: 7 (assay at)
Temperature optimum: 40 °C
Temperature range: 25-45 °C (the recombinant enzyme AaTPS6 activity does not differ greatly at the range from 25°C to 40°C, it reaches peak at 25°C, has its maximal activity at 40°C, and retains 70% at 45°C, activity drops sharply above 40°C)
Cloning: cloning from a cDNA library, sequence comparisons and phylogenetic analysis and tree, quantitative RT-PCR expression analysis, recombinant expression of His-tagged enzyme without after removing the N-terminal plastid targeting sequence in Escherichia coli strain BL21(DE3)
Purification: recombinant His-tagged enzyme from Escherichia coli strain BL21(DE3) by nickel affinity chromatography
Names used: AaTPS6; TPS6

Yahyaa, M.; Matsuba, Y.; Brandt, W.; Doron-Faigenboim, A.; Bar, E.; McClain, A.; Davidovich-Rikanati, R.; Lewinsohn, E.; Pichersky, E.; Ibdah, M. Identification, functional characterization, and evolution of terpene synthases from a basal dicot (2015), Plant Physiol., 169, 1683-1697 .
Organisms: Laurus nobilis
Protein: A0A0H4U5M2
Natural substrates and products: geranyl diphosphate + H2O -> 1,8-cineole + diphosphate
Substrates and products: with geranyl pyrophosphate (GPP) as a substrate, LnTPS1 catalyzes the formation of mostly 1,8-cineole, with alpha-thujene, alpha-pinene, beta-pinene, alpha-terpinene, gamma-terpinene, alpha-terpinolene, and a few other monoterpenes also produced, as detected by GC-MS analysis
Metals and ions: Mg2+ (required)
Function: evolution (the monoterpene synthase belongs to the terpene synthases superfamily, TPS-b clade); physiological function (fresh Laurus nobilis leaves, the monoterpene 1,8-cineole is the main volatile compound, and alpha-terpinyl acetate, terpinene-4-ol, alpha- and beta-pinene, sabinene, and linalool are reported to occur in appreciable levels. The 1,8-cineole content is also higher in femal flowers, overview)
Localisation: chloroplast (the putative amino-terminal extension of 45 amino acids of the LnTPS1 upstream of the RRx8W motif and sequence analysis predicts a plastidic localization for the enzyme)
Source tissue: flower (especially female flowers); fruit (ripe); leaf (high enzyme content, fresh Laurus nobilis leaves, the monoterpene 1,8-cineole is the main volatile compound, and alpha-terpinyl acetate, terpinene-4-ol, alpha- and beta-pinene, sabinene, and linalool are reported to occur in appreciable levels); volatile profiles in leaves, flowers, fruits, and roots in male and female Laurus nobilis plants, overview; root
Subunits: x * 67400, about, sequence calculation
Cloning: gene TPS1, DNA and amino acid sequence determination and analysis, sequence comparisons and phylogenetic analysis, recombinant expression of His-tagged enzyme in Escherichia coli strain BL21(DE3)
Purification: recombinant His-tagged enzyme from Escherichia coli strain BL21(DE3) by nickel affinity chromatography
Names used: LnTPS1; TPS1

Piechulla, B.; Bartelt, R.; Brosemann, A.; Effmert, U.; Bouwmeester, H.; Hippauf, F.; Brandt, W. The alpha-terpineol to 1,8-cineole cyclization reaction of tobacco terpene synthases (2016), Plant Physiol., 172, 2120-2131 .
Organisms: Nicotiana forgetiana, Nicotiana suaveolens
Protein: I7CTV3 [Nicotiana forgetiana]; CIN (A5Y5L5) [Nicotiana suaveolens]
Reaction and mechanism: geranyl diphosphate + H2O = 1,8-cineole + diphosphate (proposed mechanism for the formation of 1,8-cineole, the reaction can proceed via (R)-alpha-terpinyl cation and (R)-alpha-terpineol, as well as via (S)-alpha-terpinyl cation and (S)-alpha-terpineol, the catalytic dyad is formed by H502 and E249. Depending on the stereochemistry of the intermediate, the protonation of the double bond of the alpha-terpinyl cation is provided by a proton relay via the hydroxyl groups of either Tyr496 or Thr278. The substrate GPP is ionized by diphosphate elimination, resulting in the geranyl cation. Subsequently, this cation is converted into the linalyl cation and alpha-terpinyl cation. The intermediate alpha-terpinyl cation is the precursor for all cyclic monoterpenes. 1,8-Cineol is possibly directly formed from geranyl diphosphate, and a cyclization reaction resulting in 1,8-cineole uses alpha-terpineol as a precursor. alpha-Terpineol is formed after water capture of the alpha-terpinyl cation) [Nicotiana forgetiana]; geranyl diphosphate + H2O = 1,8-cineole + diphosphate (the substrate GPP is ionized by diphosphate elimination, resulting in the geranyl cation. Subsequently, this cation is converted into the linalyl cation and alpha-terpinyl cation. The intermediate alpha-terpinyl cation is the precursor for all cyclic monoterpenes. 1,8-Cineol is possibly directly formed from geranyl diphosphate, and a cyclization reaction resulting in 1,8-cineole uses alpha-terpineol as a precursor. alpha-Terpineol is formed after water capture of the alpha-terpinyl cation. Proposed mechanism for the formation of 1,8-cineole) [Nicotiana suaveolens]
Natural substrates and products: geranyl diphosphate + H2O -> 1,8-cineole + diphosphate [Nicotiana suaveolens, Nicotiana forgetiana]
Substrates and products: geranyl diphosphate + H2O -> 1,8-cineole + diphosphate (the enzyme releases alpha-terpineol as the main compound as a terpineol synthase (TER). The S to R ratio is 6.6:1 and 6.5:1 in two experimental passages) [Nicotiana suaveolens]; geranyl diphosphate + H2O -> 1,8-cineole + diphosphate (the enzyme releases alpha-terpineol as the main compound as a terpineol synthase (TER). The S to R ratio is 7.9:1 and 7.7:1 in two experimental passages) [Nicotiana forgetiana]; the formation of alpha-terpineol starts by a nucleophilic attack of water. During this attack, the alpha-terpinyl cation is stabilized by Pi-stacking with a tryptophan side chain (Tryp253). The hypothesized catalytic mechanism of alpha-terpineol-to-1,8-cineole conversion is initiated by a catalytic dyad (His502 and Glu249), acting as a base, and a threonine (Thr278) providing the subsequent rearrangement from terpineol to cineol by catalyzing the autoprotonation of (2S)-2-alpha-terpineol, which is the favored enantiomer product of the recombinant enzymes. Product analysis and quantification by GC-MS. Binding structure of the reactive intermediate alpha-terpinyl cation in the active site of cineole synthase involving residues Trp253, His502, and Thr278, overview. The hydroxyl group of Tyr496 is necessary to control the orientation of Asn419. This Asn itself is proposed to be involved in binding and fixation of the diphosphate moiety of the substrate. Major role of Thr278 in the formation of cineole by fixing the intermediate alpha-terpineol and supporting the autoprotonation of its double bond. Residue Phe266 is relevant for the product outcome of the 1,8-cineole synthase [Nicotiana forgetiana]; the formation of alpha-terpineol strats by a nucleophilic attack of water. During this attack, the alpha-terpinyl cation is stabilized by Pi-stacking with a tryptophan side chain (Tryp253). The hypothesized catalytic mechanism of alpha-terpineol-to-1,8-cineole conversion is initiated by a catalytic dyad (His502 and Glu249), acting as a base, and a threonine (Thr278) providing the subsequent rearrangement from terpineol to cineol by catalyzing the autoprotonation of (2S)-2-alpha-terpineol, which is the favored enantiomer product of the recombinant enzymes. Product analysis and quantification by GC-MS [Nicotiana suaveolens]
Metals and ions: Mg2+ (required) [Nicotiana suaveolens, Nicotiana forgetiana]
KM: 0.00004 mM for geranyl diphosphate (recombinant mutant F266T, pH and temperature not specified in the publication) [Nicotiana suaveolens]; 0.00004 mM for geranyl diphosphate (recombinant mutant F266V, pH and temperature not specified in the publication) [Nicotiana suaveolens]; 0.00012 mM for geranyl diphosphate (recombinant mutant F266S, pH and temperature not specified in the publication) [Nicotiana suaveolens]; 0.00019 mM for geranyl diphosphate (recombinant wild-type enzyme, pH and temperature not specified in the publication) [Nicotiana suaveolens]
kcat: 0.000058 s-1 for geranyl diphosphate (recombinant mutant F266T, pH and temperature not specified in the publication) [Nicotiana suaveolens]; 0.00008 s-1 for geranyl diphosphate (recombinant mutant F266V, pH and temperature not specified in the publication) [Nicotiana suaveolens]; 0.00029 s-1 for geranyl diphosphate (recombinant mutant F266S, pH and temperature not specified in the publication) [Nicotiana suaveolens]; 0.00041 s-1 for geranyl diphosphate (recombinant wild-type enzyme, pH and temperature not specified in the publication) [Nicotiana suaveolens]
kcat/KM: 1.45 mM-1 s-1 for geranyl diphosphate (recombinant mutant F266T, pH and temperature not specified in the publication) [Nicotiana suaveolens]; 2 mM-1 s-1 for geranyl diphosphate (recombinant mutant F266V, pH and temperature not specified in the publication) [Nicotiana suaveolens]; 2.157 mM-1 s-1 for geranyl diphosphate (recombinant wild-type enzyme, pH and temperature not specified in the publication) [Nicotiana suaveolens]; 2.416 mM-1 s-1 for geranyl diphosphate (recombinant mutant F266S, pH and temperature not specified in the publication) [Nicotiana suaveolens]
Function: evolution (the amounts and ratios of alpha-terpineol enantiomers is species-specific for cineole synthases and terpineol synthases of different species, overview. For Nicotinana forgetiana, the S:R ratio ((S)-(-)-alpha-terpineol to (R)-(+)-alpha-terpineol) is 7.7-7.9:1) [Nicotiana forgetiana]; metabolism (cyclization reactions of monoterpene synthases, overview. Substrate GPP is ionized by diphosphate elimination, resulting in the geranyl cation. Subsequently, this cation is converted into the linalyl cation and alpha-terpinyl cation. The synthesis of the acyclic beta-myrcene might proceed via the geranyl cation or via the linalyl cation by deprotonation. The intermediate alpha-terpinyl cation is the precursor for all cyclic monoterpenes. The 2,7-ring closure results in the pinyl cation, which is deprotonated to synthesize beta-pinene and alpha-pinene. Sabinene, with a cyclopropane ring, is released after two carbocation formations and 2,6-ring closure. alpha-Terpineol is formed after water capture of the alpha-terpinyl cation. Broken lines indicate possible reactions leading to 1,8-cineole. A cyclization reaction resulting in 1,8-cineole uses alpha-terpineol as a precursor. Enzyme structure homology modelling) [Nicotiana suaveolens, Nicotiana forgetiana]; the amino acids at positions 147, 148, and 266 determine the different terpineol-cineole ratios in Nicotiana suaveolens cineole synthase and Nicotiana langsdorffii terpineol synthase [Nicotiana suaveolens]; the amino acids at positions 147, 148, and 266 determine the different terpineol-cineole ratios in Nicotiana suaveolens cineole synthase and Nicotiana langsdorffii terpineol synthase. Homology modeling of 1,8-cineole synthases of Nicotiana forgetiana and Nicotiana suaveolens [Nicotiana forgetiana]
Localisation: chloroplast [Nicotiana forgetiana]
Source tissue: leaf [Nicotiana suaveolens, Nicotiana forgetiana]
Variants: F266C (site-directed mutagenesis, the mutation only slightly alters the product spectrum of the mutant enzyme compared to wild-type enzyme) [Nicotiana suaveolens]; F266S (site-directed mutagenesis, the mutation shifts the the product spectrum significantly toward alpha-terpineol compared to wild-type enzyme) [Nicotiana suaveolens]; F266T (site-directed mutagenesis, the mutation only slightly alters the product spectrum of the mutant enzyme compared to wild-type enzyme) [Nicotiana suaveolens]; F266V (site-directed mutagenesis, the mutation only slightly alters the product spectrum of the mutant enzyme compared to wild-type enzyme) [Nicotiana suaveolens]; F266Y (site-directed mutagenesis, the mutation only slightly alters the product spectrum of the mutant enzyme compared to wild-type enzyme) [Nicotiana suaveolens]; although the distributions of the five detectable products sabinene, beta-myrcene, limonene, 1,8-cineole, and alpha-terpineol change slightly in all these mutants compared to wild-type, none of them shifts the product spectrum significantly toward alpha-terpineol, with exception of mutant F266S, overview [Nicotiana suaveolens]; N419A (site-directed mutagenesis, the mutation results in a drastic drop of enzyme activity, and except for traces of alpha-terpineol, no cyclic products are detected) [Nicotiana forgetiana]; T278A (site-directed mutagenesis, the product composition of the Thr mutant is altered compared to the wild-type enzyme, the most striking change is the decreased amount of 1,8-cineole. Thus, this mutation converts the wild-type cineole synthase into an alpha-terpineol synthase. Assuming that alpha-terpineol is a distinct precursor in the biosynthesis of 1,8-cineole, a decrease of cineole within the product profile indicates a disturbed reaction mechanism of the cyclization of alpha-terpineol toward 1,8-cineole) [Nicotiana forgetiana]; T279A (site-directed mutagenesis, the mutation of this residue does not change the product composition but leads to an overall increase of activity in Nicotiana forgetiana) [Nicotiana forgetiana]; W253A (site-directed mutagenesis, the mutant reveals a strongly decreased amount of cyclic monoterpenes) [Nicotiana forgetiana]; W253M (site-directed mutagenesis, an exchange to Met does not seem to provide a comparable stabilization) [Nicotiana forgetiana]; Y496F (site-directed mutagenesis, mutation of the catalytic Tyr causes a drastic decrease of cyclic products) [Nicotiana forgetiana]
Cloning: DNA and amino acid sequence determination and analysis, sequence comparisons, recombinant overexpression of His-tagged wild-type and mutant enzymes in Escherichia coli strain HMS 174(DE3) [Nicotiana suaveolens]; DNA and amino acid sequence determination and analysis, sequence comparisons, recombinant overexpression of His-tagged wild-type enzyme in Escherichia coli strain HMS174(DE3) [Nicotiana forgetiana]
Purification: recombinant His-tagged wild-type and mutant enzymes from Escherichia coli strain HMS 174(DE3) by nickel affinity chromaatography [Nicotiana suaveolens]; recombinant His-tagged wild-type enzyme from Escherichia coli strain HMS 174(DE3) by nickel affinity chromatography [Nicotiana forgetiana]
Names used: CIN [Nicotiana forgetiana]; TER [Nicotiana suaveolens]